# hsa-miR-33a-3p

Organism: Homo sapiens
Source: miRTarBase
Content: experimentally tested microRNA to target interactions; genes are those of the organism named

Repressed targets with strong evidence (4):
- ABCA1 (ATP binding cassette subfamily A member 1): qRT-PCR, Western blot; PMID 26945479
- METTL3 (methyltransferase 3, N6-adenosine-methyltransferase complex catalytic subunit): Luciferase reporter assay, qRT-PCR, Western blot (site AAACAUUG, CGCTCTTG); PMID 27856248
- PBX3 (PBX homeobox 3): Luciferase reporter assay, qRT-PCR, Western blot; PMID 27285759
- SMAD7 (SMAD family member 7): qRT-PCR, Western blot; PMID 25880168

Weak evidence from CLASH, PMID 23622248 (1):
CNIH1

Weak evidence from HITS-CLIP, PMID 19536157 (6):
C1QTNF3, EFR3B, NRF1, SGCD, TRMT13, VGLL4

Weak evidence from HITS-CLIP, PMID 23313552 (6):
ABHD2, C5orf15, CAMSAP1, PTPN14, RPS24, SLC30A5

Weak evidence from HITS-CLIP, PMID 23824327 (10):
DLX3, ERGIC2, ESD, FYB1, HCAR2, KPNA4, MTSS1, RHBDL3, SLC26A7, SLC2A9

Weak evidence from PAR-CLIP, PMID 20371350 (23):
AKAP17A, ANKRD52, CACNA1A, CASZ1, GDNF, GPATCH8, HSPE1-MOB4, KLHL15, MOB4, MSH6, MSL2, NUS1, PDIA6, PPP2CA, RAC3, SESN3, SLC16A1, SRSF1, USP15, XKR4, YWHAE, ZMAT3, ZWINT

Weak evidence from PAR-CLIP, PMID 21572407 (26):
FKBP1A, CFAP97D1, FIGN, LMNB2, CLTA, BASP1, DIDO1, HNRNPR, KIAA0408, E2F8, RPL7L1, PPP1CB, COXFA4L3, ZNF286B, RAB5IF, CCND2, HSPA13, MTF2, ZFP36L2, RNF141, ZFX, ZNF200, GSK3B, PDCD10, MAP4K2,
ZNF224

Weak evidence from PAR-CLIP, PMID 22012620 (12):
ANKRD50, CLCC1, CPEB2, DLGAP5, ERBB3, FCHO2, MALT1, MRM3, PDE10A, TPBG, ZNF566, ZNF772

Weak evidence from PAR-CLIP, PMID 22100165 (19):
MOB3B GRAMD2B DDX19A WNT5A LINC00598 CEP170 NUDT12 GXYLT2 CREBBP USP14 TCF12 DENND4C SEC62 AGO4 YIPF4 SLC39A9 TPR PLSCR1 TBX18

Weak evidence from PAR-CLIP, PMID 23446348 (13):
- RARB (retinoic acid receptor beta)
- ZNF207 (zinc finger protein 207)
- CCDC38 (coiled-coil domain containing 38)
- CYP20A1 (cytochrome P450 family 20 subfamily A member 1)
- TOR1AIP2 (torsin 1A interacting protein 2)
- POT1 (protection of telomeres 1)
- PDE12 (phosphodiesterase 12)
- DYNLL2 (dynein light chain LC8-type 2)
- PPP3R1 (protein phosphatase 3 regulatory subunit B, alpha)
- ATAD5 (ATPase family AAA domain containing 5)
- GUCD1 (guanylyl cyclase domain containing 1)
- COX20 (cytochrome c oxidase assembly factor COX20)
- UBE2D1 (ubiquitin conjugating enzyme E2 D1)

Weak evidence from PAR-CLIP, PMID 23592263 (15):
ATP5MC3, ELL2, GNAL, IGF1R, LCE1A, MATR3, MLLT10, PATL1, PDP2, RPL22, RRM2, SMIM13, TCIM, TGFBR2, TNRC6A

Weak evidence from PAR-CLIP, PMID 24398324 (1):
UQCRFS1

Weak evidence from PAR-CLIP, PMID 26701625 (2):
ATXN3, HSPA8

Weak evidence from PAR-CLIP, PMID 27292025 (8):
- MDC1 (mediator of DNA damage checkpoint 1)
- MPLKIP (M-phase specific PLK1 interacting protein)
- IPO7 (importin 7)
- DCAF12 (DDB1 and CUL4 associated factor 12)
- PARP2 (poly(ADP-ribose) polymerase 2)
- CAMLG (calcium modulating ligand)
- PHIP (PHIP subunit of CUL4-Ring ligase complex)
- NBPF11 (NBPF member 11)
